ROBO2: pathway-derived functional interactions
Reactome functional interaction network. Organism: Homo sapiens.

ROBO2 inhibits (-) and is acted on by [activation, inhibition] EYA1, HOXA11, HOXC11, HOXD11, ITGA8, ITGB1, NPNT, PAX2, WNT11.
ROBO2 is functionally linked, without direction, to [same complex, shared input] AKAP5, NCK2, PPP3CB, PRKACA, PRKACB, PRKACG, PRKAR2A, PRKCA, ROBO3, SLIT1, SLIT2, SLIT3.
ROBO2 is functionally linked, without direction, to [same reaction] FOXC1, FOXC2.